A drug

Properties
  Formula: C21H27NO
  Exact mass: 309.2093
  Mol weight: 309.4452

Efficacy
  Antitussive

This drug is Benproperine (INN).
KEGG drug D07512
Also called: Cofrel (TN)

Classification
  Anatomical Therapeutic Chemical (ATC) classification > R RESPIRATORY SYSTEM > R05 COUGH AND COLD PREPARATIONS > R05D COUGH SUPPRESSANTS, EXCL. COMBINATIONS WITH EXPECTORANTS > R05DB Other cough suppressants > R05DB02 Benproperine

Comment
  ATC code: R05DB02
  Chemical structure group: DG01081

Cross-references
  CAS: 2156-27-6
  PubChem: 51091835
  ChEBI: 37560
  LigandBox: D07512
  NIKKAJI: J7.339C
